Biosynthesis of balhimycin in Amycolatopsis balhimycina DSM 5908

Organism: Amycolatopsis balhimycina DSM 5908 (NCBI taxon 1081091)
Biosynthetic class: saccharide; NRPS, Type I
Locus: Y16952.3, positions 1-66669. Evidence linking the locus to the compound: Knock-out studies
Annotation: completeness complete, quality questionable.

Compounds
- balhimycin: C66H73Cl2N9O24, 1445.4145 Da; SMILES CNC(CC(C)C)C(=O)NC1C(O)C2=CC=C(OC3=C(OC4O[C@H](CO)C(O)[C@H](O)C4O)C4=CC(=C3)C(NC(=O)C(CC(N)=O)NC1=O)C(=O)NC1C3=CC(=C(O)C=C3)C3=C(O)C=C(O)C=C3C(NC(=O)C(NC1=O)C(OC1C[C@](C)(N)C(=O)C(C)O1)C1=CC=C(O4)C(Cl)=C1)C(O)=O)C(Cl)=C2; bioactivity: antibacterial; database ids pubchem:16131414, npatlas:NPA010597

Assembly line
Modules named Unk have no recorded position, so they may be out of order or listed twice.
Module Unk01 on bpsA (NRPS type1): adenylation selecting leucine
Module Unk02 on bpsA (NRPS type1): adenylation selecting R-beta-hydroxytyrosine [Structure-based inference; Feeding study]
Module Unk03 on bpsA (NRPS type1): adenylation selecting asparagine
Module Unk04 on bpsB (NRPS type1): adenylation selecting 4-hydroxyphenylglycine [ATP-PPi exchange assay [doi:10.1016/S1074-5521(02)00101-1, doi:10.1128/JB.186.18.6093-6100.2004, doi:10.1099/00221287-148-4-1105]]
Module Unk05 on bpsB (NRPS type1): adenylation selecting 4-hydroxyphenylglycine [ATP-PPi exchange assay [doi:10.1016/S1074-5521(02)00101-1, doi:10.1128/JB.186.18.6093-6100.2004, doi:10.1099/00221287-148-4-1105]]
Module Unk06 on bpsB (NRPS type1): adenylation selecting R-beta-hydroxytyrosine [ATP-PPi exchange assay [doi:10.1099/00221287-148-4-1105]]
Module Unk07 on bpsC (NRPS type1): adenylation selecting 3,5-dihydroxyphenylglycine [ATP-PPi exchange assay [doi:10.1099/00221287-148-4-1105]]
Module Unk08 on bpsD (NRPS type1): adenylation selecting tyrosine [Structure-based inference; Knock-out studies; Feeding study]

Genes, in cluster order
- vanS (CAG25751.1): putative two-component system sensor kinase. predicted role: resistance
- vanR (CAG25752.1): putative two-component system response regulator. predicted role: regulatory
- vanY (CAG25753.1): putative VanY-type carboxypeptidase
- bbr (CAG25754.1): StrR family transcriptional regulator
- pdh (CAG25755.1): putative prephenate dehydrogenase
- abc (CAG25756.1): putative ABC transporter ATP-binding protein. predicted role: transport
- bpsA (CAC48360.1): peptide synthetase. predicted role: biosynthetic; domain order AMP-binding - PCP - Cglyc - AMP-binding - PCP - Epimerization - TIGR01720 - Cglyc - AMP-binding - PCP
- bpsB (CAC48361.1): peptide synthetase. predicted role: biosynthetic; domain order NRPS-COM_Nterm - Cglyc - AMP-binding - PCP - Epimerization - TIGR01720 - Cglyc - AMP-binding - PCP - Epimerization - TIGR01720 - Cglyc - AMP-binding - PCP
- bpsC (CAC48362.1): peptide synthetase. predicted role: biosynthetic; domain order NRPS-COM_Nterm - Cglyc - AMP-binding - PCP - X - Thioesterase
- CAC48363.1: hypothetical protein. predicted role: biosynthetic, additional
- oxyA (CAA76547.1): P450 monooxygenase. predicted role: biosynthetic, additional; domains p450
- oxyB (CAA76548.1): P450 monooxygenase. predicted role: biosynthetic, additional; domains p450
- oxyC (CAA76549.1): P450 monooxygenase. predicted role: biosynthetic, additional; domains p450
- bhaA (CAA76550.1): halogenase. predicted role: biosynthetic, additional; domains Trp_halogenase
- bgtfA (CAA76551.1): glycosyltransferase. predicted role: biosynthetic, additional; domains Glyco_transf_28
- bgtfB (CAA76552.1): glycosyltransferase. predicted role: biosynthetic, additional; domains Glyco_transf_28
- bgtfC (CAA76553.1): glycosyltransferase. predicted role: biosynthetic, additional; domains Glyco_transf_28
- dvaC (CAC48364.1): putative C-3 methyl transferase
- CAC48365.1: hypothetical protein. predicted role: biosynthetic, additional; domains PIG-L
- bmt (CAC48366.1): putative N-methyl transferase. predicted role: biosynthetic, additional
- pgat (CAC48367.1): phenylglycine amino transferase. predicted role: biosynthetic, additional; domain order Aminotran_1_2
- bhp (CAC48368.1): putative hydrolase. predicted role: biosynthetic, additional; domains PF00561, Abhydrolase_6
- bpsD (CAC48369.1): peptide synthetase. predicted role: biosynthetic; domain order AMP-binding - PCP
- oxyD (CAC48370.1): putative P450 monooxygenase. predicted role: biosynthetic, additional; domains p450
- hmaS (CAC48371.1): putative hydroxyphenyl pyruvate dioxygenase
- hmo (CAC48372.1): putative phenylglycolate oxidase
- CAC48373.1: putative antiporter. predicted role: transport
- dvaA (CAC48374.1): putative NDP-hexose 2,3-dehydratase
- dvaE (CAC48375.1): putative 4-ketoreductase
- dvaB (CAC48376.1): putative C-3 amino transferase. predicted role: biosynthetic, additional; domains DegT_DnrJ_EryC1
- dvaD (CAC48377.1): putative 3,5 epimerase. predicted role: biosynthetic, additional; domains dTDP_sugar_isom
- dpgA (CAC48378.1): dihydroxyphenylacetic acid synthase. predicted role: biosynthetic; domains Chal_sti_synt_N, Chal_sti_synt_C
- dpgB (CAC48379.1): putative enoyl-CoA hydratase. domain order ECH
- dpgC (CAC48380.1): hydroxyacyl-dehydrogenase. predicted role: biosynthetic, additional; domain order ECH
- dpgD (CAC48381.1): putative enoyl-CoA-isomerase. predicted role: biosynthetic, additional; domain order ECH
- ald (CAG25757.1): putative alodlase
- pks (CAG25758.1): putative type I polyketide synthase. predicted role: biosynthetic, additional; domain order CAL_domain

References: PMID 10390204, PMID 11495926, PMID 12404385, PMID 11880037, PMID 11932455, doi:10.1016/S1074-5521(02)00101-1, doi:10.1128/JB.186.18.6093-6100.2004, doi:10.1099/00221287-148-4-1105